Organism: Shewanella baltica (strain OS155 / ATCC BAA-1091)

Member: Fructose-1,6-bisphosphatase class 1, gene fbp (Sbal_0784), UniProt A3D0P6, EC 3.1.3.11
  beta-D-fructose 1,6-bisphosphate + H2O = beta-D-fructose 6-phosphate + phosphate [RHEA:11064]
  Cofactors: Mg(2+)
  Location: Cytoplasm
  Evidence for the pathway: by sequence model
Member: Phosphoenolpyruvate carboxykinase (ATP), gene pckA (Sbal_4210), UniProt A3DAB2, EC 4.1.1.49
  oxaloacetate + ATP = phosphoenolpyruvate + ADP + CO2 [RHEA:18617]
  Cofactors: Mn(2+)
  Location: Cytoplasm
  Evidence for the pathway: by sequence model
Member: Glucose-6-phosphate isomerase, gene pgi (Sbal_1043), UniProt A3D1F4, EC 5.3.1.9
  alpha-D-glucose 6-phosphate = beta-D-fructose 6-phosphate [RHEA:11816]
  Location: Cytoplasm
  Evidence for the pathway: by sequence model
Member: Triosephosphate isomerase, gene tpiA (Sbal_3243), UniProt A3D7L0, EC 5.3.1.1
  D-glyceraldehyde 3-phosphate = dihydroxyacetone phosphate [RHEA:18585]
  Location: Cytoplasm
  Evidence for the pathway: by sequence model

Pathway: gluconeogenesis (carbohydrate biosynthesis) in Shewanella baltica (strain OS155 / ATCC BAA-1091).
